Curated chemical-gene interactions, Comparative Toxicogenomics Database
Organism: Pan troglodytes

Interactions in context:
- the compound inhibits the reaction [CYP3A4 protein results in increased oxidation of 7-benzyloxy-4-trifluoromethylcoumarin] (PMID 19299527)

Compound: Bromocriptine (MeSH D001971)
